B9D1: pathway-derived functional interactions
Reactome functional interaction network. Organism: Homo sapiens.

B9D1 acts on [catalysis] RAB8A.
B9D1 is acted on by [activation] SEPTIN2.
B9D1 is acted on by [expression control] CTCF.
B9D1 is functionally linked, without direction, to [same complex, shared input] ACTR1A, AKAP9, ALMS1, C2CD3, CDK1, CDK5RAP2, CEP131, CEP135, CEP152, CEP162, CEP164, CEP192, CEP250, CEP290, CEP41, CEP43, CEP57, CEP63, CEP70, CEP72, CEP76, CEP78, CEP83, CEP89, CETN2, CKAP5, CLASP1, CNTRL, CPAP, CSNK1D, CSNK1E, DCTN1, DCTN2, DCTN3, DYNC1H1, DYNC1I2, DYNLL1, FBF1, HAUS1, HAUS2, HAUS3, HAUS4, HAUS5, HAUS6, HAUS7, HAUS8, HSP90AA1, IQCB1, KIF24, MAPRE1, MARK4, NDE1, NEDD1, NEK2, NINL, NPHP1, NPHP4, ODF2, OFD1, PAFAH1B1, PCM1, PCNT, PLK1, PLK4, PPP2R1A, PRKACA, PRKAR2B, RAB11A, RAB3IP, RPGRIP1L, SCLT1, SDCCAG8, SFI1, SSNA1, TTBK2, TUBA1A, TUBA4A, TUBB, TUBB4A, TUBB4B, TUBG1, YWHAE, YWHAG.
B9D1 is functionally linked, without direction, to [same complex] AHI1, B9D2, CC2D2A, MKS1, TCTN1, TCTN2, TCTN3, TMEM216, TMEM67.